Kinetic measurements of one enzymatic reaction
Burkholderia cepacia: With reduced flavin or flavoprotein as one donor, and incorporation of one atom of oxygen (EC 1.14.14), tftD (O87009). Source: Characterization of chlorophenol 4-monooxygenase (TftD) and NADH:FAD oxidoreductase (TftC) of Burkholderia cepacia AC1100 (PMID 19915006).
  forward direction

Reaction: FADH2 + FADH2-dependent monooxygenase <-> Enzyme-FADH2 complex (SABIO-RK)